# Ptplad1, protein tyrosine phosphatase-like A domain containing 1 (Macaca mulatta)

Lipid-related gene in the LIPID MAPS Proteome Database (LMP013195). Gene ID 300783. UniProt D4ABI7.

Synonyms: RGD1565496;
Alternate names: very-long-chain (3R)-3-hydroxyacyl-CoA dehydratase 3;
Map Location: 8q24